MNXR130122: D-lactate dehydrogenase

Reaction: deamido-NAD(+) + (R)-lactate = pyruvate + nicotinamide hypoxanthine dinucleotide
Mass and charge balanced.
EC numbers: 1.1.1.28 (D-lactate dehydrogenase)

The same reaction in each source database:
- SABIO-RK 10882: Pyruvate + H+ + Deamino-NADH = Deamino-NAD+ + D-Lactate
